Pathway figure: COPD pathogenesis based on metabolomic analysis
Paper: An Updated Overview of Metabolomic Profile Changes in Chronic Obstructive Pulmonary Disease. Nan Ran, et al. Metabolites. 2019 Jun;9(6):111. PMC6631716, F3
Text mining of the figure suggests these Homo sapiens genes: PPP1R1A, PPP1R2, PPP1CC, CXCL8, TNF, NFKB1, PPP1CB, PPP1R1C, PPP1R13B, PPP1R15A, PPP1R14D, IL6, PPP1R10, PPP1R9A, PPP1R11, PPP1R3B, PPP1R14C, PPP1R3A, PPP1R3C, PPP1R16B, PPP1R14B, PPP1R12B, PPP1R12C, PPP1CA, ARCN1, PPP1R8, PPP1R1B, PPP1R9B, PPP1R15B, PPP1R16A, PPP1R12A, PPP1R3F, PPP1R3D, PPP1R7, PPP1R14A, ATR

Caption: COPD pathogenesis based on metabolomic analysis. The dysfunctions of amino acid metabolism, lipid metabolism, energy metabolism, and imbalance of oxidation and antioxidation cause systematic inflammation, protein malnutrition, and oxidative stress, which may contribute to the development and progression of COPD. ATP: adenosine triphosphate; ROS: reactive oxygen species; TCA: tricarboxylic acid; PPP: pentose phosphate pathway; NADPH: nicotinamide adenine dinucleotide phosphate; NF-κB: nuclear factor kappa-light-chain-enhancer of activated B cells; NLRP3: leucine-rich repeat pyrin 3 domain; IL-6: interleutin-6; IL-8: interleutin-8; TNF-α: tumor necrosis factor-α.
